MNXR193530: reaction in the MetaNetX namespace

Reaction: UDP (MNXM1102128) + beta-D-Gal-(1->3)-alpha-D-GlcNAc-(1->4)-alpha-L-Rha-(1->3)-alpha-D-GlcNAc-PP-undecaprenol (MNXM1132589) + H(+) (MNXM1) = UDP-alpha-D-galactose (MNXM1104754) + alpha-D-GlcNAc-(1->4)-alpha-L-Rha-(1->3)-alpha-D-GlcNAc-PP-undecaprenol (MNXM1132588)
Mass and charge balanced.
Compounds:
- UDP (MNXM1102128; chebi:58223), C9H11N2O12P2, charge -3, SMILES O=C1C=CN([C@@H]2O[C@H](COP(=O)([O-])OP(=O)([O-])[O-])[C@@H](O)[C@H]2O)C(=O)N1
- beta-D-Gal-(1->3)-alpha-D-GlcNAc-(1->4)-alpha-L-Rha-(1->3)-alpha-D-GlcNAc-PP-undecaprenol (MNXM1132589; metacycM:CPD-23855), C83H136N2O26P2, charge -2, SMILES CC(=O)N[C@H]1[C@@H](O[C@@H]2[C@@H](O)[C@@H](O)[C@H](O[C@H]3[C@H](O)[C@@H](CO)O[C@H](OP(=O)([O-])OP(=O)([O-])OC/C=C(/C)CC/C=C(/C)CC/C=C(/C)CC/C=C(/C)CC/C=C(/C)CC/C=C(/C)CC/C=C(/C)CC/C=C(/C)CC/C=C(\C)CC/C=C(\C)CCC=C(C)C)[C@@H]3NC(C)=O)O[C@H]2C)O[C@H](CO)[C@@H](O)[C@@H]1O[C@@H]1O[C@H](CO)[C@H](O)[C@H](O)[C@H]1O
- H(+) (MNXM1; mnx:PROTON), H, charge 1, SMILES [H+]
- UDP-alpha-D-galactose (MNXM1104754; chebi:66914), C15H22N2O17P2, charge -2, SMILES O=C1C=CN([C@@H]2O[C@H](COP(=O)([O-])OP(=O)([O-])O[C@H]3O[C@H](CO)[C@H](O)[C@H](O)[C@H]3O)[C@@H](O)[C@H]2O)C(=O)N1
- alpha-D-GlcNAc-(1->4)-alpha-L-Rha-(1->3)-alpha-D-GlcNAc-PP-undecaprenol (MNXM1132588; metacycM:CPD-23854), C77H126N2O21P2, charge -2, SMILES CC(=O)N[C@H]1[C@@H](O[C@@H]2[C@@H](O)[C@@H](O)[C@H](O[C@H]3[C@H](O)[C@@H](CO)O[C@H](OP(=O)([O-])OP(=O)([O-])OC/C=C(/C)CC/C=C(/C)CC/C=C(/C)CC/C=C(/C)CC/C=C(/C)CC/C=C(/C)CC/C=C(/C)CC/C=C(/C)CC/C=C(\C)CC/C=C(\C)CCC=C(C)C)[C@@H]3NC(C)=O)O[C@H]2C)O[C@H](CO)[C@@H](O)[C@@H]1O
EC numbers: 2.4.1

The same reaction in each source database:
- MetaCyc RXN-21921: UDP-alpha-D-galactose + alpha-D-GlcNAc-(1->4)-alpha-L-Rha-(1->3)-alpha-D-GlcNAc-PP-undecaprenol => UDP + beta-D-Gal-(1->3)-alpha-D-GlcNAc-(1->4)-alpha-L-Rha-(1->3)-alpha-D-GlcNAc-PP-undecaprenol + H+
